Proquinazid: biotransformation pathway (enviPath, EAWAG-SOIL)

Four soils in two separate studies were analysed in the laboratory using appropriately 14C-radiolabelled proquinazid, from which the route of degradation can be investigated. These studies were conducted in accordance with relevant guidelines and GLP. The studies were performed on aerobic soils at 20° C in the dark. A range of soil types were used, from the UK, France, Germany and the USA. During the course of the study, degradation of proquinazid was variable, and the calculated DT50 values ranged from 39.5 to 449 days. Relatively high levels of metabolites were found in each soil, and three individual metabolites have been identified. The principal metabolite formed was IN-MM671, which had a maximum concentration ranging from 27 % AR in the UK soil, to as high as 65 % AR in the French soil, 120-122 days after application. Two other metabolites were also found. These were IN-MM986, which reached up to 2% AR at 120 days, and IN-MM991, which reached a maximum of 7 % AR after 120 days. IN-MM991 never occurred at 5% AR or greater on two consecutive timepoints within 120 days, but was increasing at 120 days in one soil. Unextracted residues in the four soils accounted for between 6 and 15 % AR at 120 days. Volatiles were low throughout the course of the study in all soils. Volatiles other than CO2 were < 1 % AR in all soils. CO2 concentrations at 120 days after application ranged from 0.1 % AR to a maximum of 10 % AR in the French soil. Thus it appears that proquinazid does not undergo significant mineralization under aerobic conditions. There is no obvious reason for the higher level of mineralization in the French soil.